Endothelium
Organism: Homo sapiens
Source: UniProt tissue, tissue

Members (10):
- ADAMTS18, CCDC88B, DGKE, F11R, GRHL2, GUCY1A2, MMRN1, MMRN2, SH2D2A, SIX5